SynGO synapse annotation of Gria4
GO-CAM causal activity model. Organism: Rattus norvegicus.
Rationale: GluR4 detection with immuno EM in presynaptic glutamatergic terminals in neostriatum 8/9/2017 Pim - Based on the known transmembrane topology of the protein, the "integral component of ... membrane" term was chosen. Experimental description: Nine rats were deeply anaesthetized (700 mg chloral hydrate / kg) and perfused transcardially with 200 mL of PBS, followed by 300 mL of 4% paraformaldehyde and 0.1% glutaraldehyde in 0.1 m phosphate- NaOH buffer, pH 7.4 (PB).
Gene products: Gria4

Annotated activities:
1. activity of Gria4 [electron microscopy, immunodetection assay: PMID 15610164]
   occurs in: presynaptic active zone membrane (part of glutamatergic synapse (part of striatum)) [PMID 15610164]